Curated chemical-gene interactions, Comparative Toxicogenomics Database
Organism: Homo sapiens

Effects on cell and tissue processes:
- the compound results in increased positive regulation of necroptotic process, in Neural Stem Cells, Cell Line, Tumor (PMID 27756839)
- necrostatin-1 analog inhibits the reaction [the compound results in increased positive regulation of necroptotic process], in Neural Stem Cells, Cell Line, Tumor (PMID 27756839)
- the compound affects regulation of ATP metabolic process, in Neural Stem Cells, Cell Line, Tumor (PMID 27756839)
- [the compound affects regulation of ATP metabolic process] which results in decreased abundance of Adenosine Triphosphate, in Neural Stem Cells, Cell Line, Tumor (PMID 27756839)
- necrostatin-1 analog inhibits the reaction [the compound affects regulation of ATP metabolic process], in Neural Stem Cells, Cell Line, Tumor (PMID 27756839)
- necrostatin-1 analog inhibits the reaction [[the compound affects regulation of ATP metabolic process] which results in decreased abundance of Adenosine Triphosphate], in Neural Stem Cells, Cell Line, Tumor (PMID 27756839)

Compound: 3-beta-(2-(diethylamino)ethoxy)androst-5-en-17-one (MeSH C006261)
